Molybdopterin biosynthesis in Drosophila virilis (Fruit fly)

Class: Cofactor biosynthesis

Member: Molybdopterin synthase catalytic subunit, gene Mocs2B, UniProt B4LVP8, EC 2.8.1.12
  2 [molybdopterin-synthase sulfur-carrier protein]-C-terminal-Gly-aminoethanethioate + cyclic pyranopterin phosphate + H2O = molybdopterin + 2 [molybdopterin-synthase sulfur-carrier protein]-C-terminal Gly-Gly + 2 H(+) [RHEA:26333]
  Location: Cytoplasm
  Function: Catalytic subunit of the molybdopterin synthase complex, a complex that catalyzes the conversion of precursor Z into molybdopterin. Acts by mediating the incorporation of 2 sulfur atoms from thiocarboxylated Mocs2A into precursor Z to generate a dithiolene group.
  Evidence for the pathway: by sequence model
Member: Adenylyltransferase and sulfurtransferase MOCS3, gene Uba4, UniProt B4LRB9, EC 2.7.7.80, 2.8.1.11
  [molybdopterin-synthase sulfur-carrier protein]-C-terminal Gly-Gly + ATP + H(+) = [molybdopterin-synthase sulfur-carrier protein]-C-terminal Gly-Gly-AMP + diphosphate [RHEA:43616]
  [molybdopterin-synthase sulfur-carrier protein]-C-terminal Gly-Gly-AMP + S-sulfanyl-L-cysteinyl-[cysteine desulfurase] + AH2 = [molybdopterin-synthase sulfur-carrier protein]-C-terminal-Gly-aminoethanethioate + L-cysteinyl-[cysteine desulfurase] + A + AMP + 2 H(+) [RHEA:48612]
  Cofactors: Zn(2+)
  Location: Cytoplasm, cytosol
  Evidence for the pathway: by sequence model
